Signal transduction and immune response in Helicobacter pylori infected gastric epithelial cells
Medicinal plant activity on Helicobacter pylori related diseases. Yuan-Chuen Wang. World J Gastroenterol. 2014 Aug 14;20(30):10368-10382. PMC4130844, F1

Signal transduction and immune response in Helicobacter pylori infected gastric epithelial cells. A: VacA-induced apoptosis; B: NF-κB pathway; C: Mitogen-activated protein kinase pathway; D: Nox-1 pathway; E: IL-8/neutrophil pathway[,-,-,,-]. LPS: Lipopolysaccharide; IL: Interleukin; TLR4: Toll-like receptor 4; NF-κB: Nuclear factor-kappaB; NIK: NF-κB-inducing kinase; VacA: Vacuolating cytotoxin A; CagA: Cytotoxin-associated gene antigen; PAK1: p21-activated kinase; IKKα/β: IκB kinase α/β; MAPK: Mitogen-activated protein kinase; MKK4: MAPK kinase 4; MEK1/2: MAPK/ERK kinase 1/2; INF-γ: Interferon-γ; TNF-α: Tumor necrosis factor-α; NOD1: Nucleotide-binding oligomerisation domain protein 1; COX-2: Cyclooxygenase-2; ICAM-1: Intercellular adhesion molecule-1; iNOS: Inducible nitric oxide synthase.

Text mining of the figure suggests these Homo sapiens genes: TLR4, SRC, GRB2, BAX, NOD1, PAK1, JUN, GPT, NOX1, ELK1, IL6, ICAM1
